MNXR183135: reaction in the MetaNetX namespace

Reaction: (Glc)1(Glc-1,5-lactone)1 + H2O2 = D-cellobiose + O2
Not balanced or not checked.
Compounds:
- (Glc)1(Glc-1,5-lactone)1 (MNXM174041; seedM:cpd21694)
- H2O2 (MNXM732620; chebi:16240), H2O2, charge 0, SMILES [H]OO[H]
- D-cellobiose (MNXM726888; chebi:17057), C12H22O11, charge 0, SMILES OC[C@H]1O[C@@H](O[C@H]2[C@H](O)[C@@H](O)C(O)O[C@@H]2CO)[C@H](O)[C@@H](O)[C@@H]1O
- O2 (MNXM735438; chebi:15379), O2, charge 0, SMILES O=O

The same reaction in each source database:
- ModelSEED rxn39671: O2 + CELB = H2O2 + (Glc)1(Glc-1,5-lactone)1
